REL binds to DREDD in the PGN:PGRP-LC/LE receptor 'signalling complex'

Organism: Drosophila melanogaster
Source: Reactome R-DME-214411

Spatzle (SPZ) dimer binding leads to Toll (TL) receptor homodimerisation and activation.
PMID: 15199954

Parent pathway: Formation of the PGN:PGRP-LC/LE receptor 'signalling complex'

Steps (the source gives no order):

Step 1: REL binds to monomeric PGN:PGRP-LE oligomer receptor 'signalling complex'
Inputs: Mono PGN:PGRP-LE oligomer:IMD:BG4:DREDD + REL
Outputs: Mono PGN:PGRP-LE oligomer:IMD:BG4:DREDD:REL
Compartment: cytosol
The NF-kappaB orthologue, Relish, binds to the caspase-8 orthologue, DREDD.
Where:
  Mono PGN:PGRP-LE oligomer:IMD:BG4:DREDD = complex of IMD, BG4 (Fadd), DREDD, Mono PGN:PGRP-LE oligomer
  Mono PGN:PGRP-LE oligomer:IMD:BG4:DREDD:REL = complex of IMD, BG4 (Fadd), REL, DREDD, Mono PGN:PGRP-LE oligomer
PMID: 12732719
Follows, from another pathway: Assembly of the monomeric PGN:PGRP-LE oligomer receptor 'signalling complex' (in Assembly of the PGN:PGRP-LC/LE receptor 'signalling complex')
Leads on, in another pathway, to: Activated Phospho IRD5:KEY dimer phosphorylates REL in the monomeric PGN:PGRP-LE oligomer receptor 'signalling complex' (in Activated IkappaB kinase (IKK) complex, Phospho IRD5:KEY dimer, phosphorylates REL in the PGN:PGRP-LC/LE receptor 'signalling complex')

Step 2: REL binds to DREDD in the PGN:PGRP-LC oligomer receptor 'signalling complex'
Inputs: REL [cytosol] + PGN:PGRP-LC oligomer:IMD:BG4:DREDD [plasma membrane]
Outputs: PGN:PGRP-LC oligomer:IMD:BG4:DREDD:REL [plasma membrane]
The NF-kappaB orthologue, Relish, binds to the caspase-8 orthologue, DREDD.
Where:
  PGN:PGRP-LC oligomer:IMD:BG4:DREDD = complex of IMD, BG4 (Fadd), DREDD, PGN:PGRP-LC oligomer
  PGN:PGRP-LC oligomer = any of Poly PGN:PGRP-LCx oligomer, Mono PGN:PGRP-LCx:PGRP-LCa
  Poly PGN:PGRP-LCx oligomer = complex of PGRP-LCx oligomer, Poly PGN
  Poly PGN = complex of tat-BP, (GlcNAc+MurNac)n
  Mono PGN:PGRP-LCx:PGRP-LCa = complex of PGRP-LCx:PGRP-LCa, tat-BP
  PGRP-LCx:PGRP-LCa = complex of PGRP-LCa, PGRP-LCx
  PGN:PGRP-LC oligomer:IMD:BG4:DREDD:REL = complex of IMD, BG4 (Fadd), REL, DREDD, PGN:PGRP-LC oligomer
PMID: 12732719
Follows, from another pathway: Assembly of the PGN:PGRP-LC oligomer receptor 'signalling complex' (in Assembly of the PGN:PGRP-LC/LE receptor 'signalling complex')
Leads on, in another pathway, to: Activated Phospho IRD5:KEY dimer phosphorylates REL in the PGN:PGRP-LC oligomer receptor 'signalling complex' (in Activated IkappaB kinase (IKK) complex, Phospho IRD5:KEY dimer, phosphorylates REL in the PGN:PGRP-LC/LE receptor 'signalling complex')

Members (5): Dredd, Fadd, PGRP-LC, Rel, imd